Pathway figure: The Hypoxia-Inflammation Link and Potential Drug Targets
Paper: The Hypoxia-Inflammation Link and Potential Drug Targets. Michael Koeppen, et al. Curr Opin Anaesthesiol. 2011 Aug;24(4):363-369. PMC3259566, F2
Text mining of the figure suggests these Homo sapiens genes: ARNT2, EPAS1, ARNT, HIF3A, HIF1A

Caption: In normoxia, hydroxylation at 2 proline residues promotes HIF-α association with pVHL and HIF-α destruction via the ubiquitin/proteasome pathway, while hydroxylation of an asparagine residue blocks association with coactivators. In hypoxia, these processes are suppressed, allowing HIF-α subunits (both HIF-1α and HIF-2α) to escape proteolysis, dimerize with HIF-1β, recruit coactivators, and activate transcription via HREs. N, asparagine; P, proline; OH, hydroxyl group; Ub, ubiquitin [modified, from the Journal of Clinical Investigation with permission ].
